Curated chemical-gene interactions, Comparative Toxicogenomics Database
Organism: organism not stated

The compound binds to protein:
- SLC2A1 (PMID 8942661)

Interactions in context:
- Cadmium inhibits the reaction [the compound binds to SLC2A1 protein] (PMID 8942661)
- Glucose inhibits the reaction [the compound binds to SLC2A1 protein] (PMID 8942661)
- the compound inhibits the reaction [SLC2A2 protein results in increased uptake of Dehydroascorbic Acid] (PMID 23396969)
- the compound inhibits the reaction [SLC2A8 protein results in increased uptake of Dehydroascorbic Acid] (PMID 23396969)

Effects on cell and tissue processes:
- the compound inhibits the reaction [[TNFRSF8 protein results in increased protein transmembrane import into intracellular organelle] which binds to and results in increased import of TNFSF8 protein], in HeLa Cells (PMID 29431186)

Compound: Cytochalasin B (MeSH D003571)
